MNXR166055: reaction in the MetaNetX namespace

Reaction: N(epsilon)-GMP-L-lysyl-[protein] (MNXM1090793) + diphosphate (MNXM11) = L-lysyl-[protein] (MNXM1091310) + GTP (MNXM1103553)
Not balanced or not checked.
Compounds:
- N(epsilon)-GMP-L-lysyl-[protein] (MNXM1090793; rheaG:13946)
- diphosphate (MNXM11; chebi:33019), HO7P2, charge -3, SMILES [H]OP(=O)([O-])OP(=O)([O-])[O-]
- L-lysyl-[protein] (MNXM1091310; rheaG:9752)
- GTP (MNXM1103553; chebi:37565), C10H12N5O14P3, charge -4, SMILES NC1=NC2=C(N=CN2[C@@H]2O[C@H](COP(=O)([O-])OP(=O)([O-])OP(=O)([O-])[O-])[C@@H](O)[C@H]2O)C(=O)N1

The same reaction in each source database:
- Rhea 19881: L-lysyl-[protein] + GTP = N(epsilon)-GMP-L-lysyl-[protein] + diphosphate + H(+)
